Organism: Mycobacterium bovis (strain BCG / Tokyo 172 / ATCC 35737 / TMC 1019)

Sub-pathway: 1-deoxy-D-xylulose 5-phosphate from D-glyceraldehyde 3-phosphate and pyruvate
Step 1 of 1: 1-deoxy-D-xylulose-5-phosphate synthase, gene dxs (JTY_2689), UniProt C1AFE1, EC 2.2.1.7
  D-glyceraldehyde 3-phosphate + pyruvate + H(+) = 1-deoxy-D-xylulose 5-phosphate + CO2 [RHEA:12605]
  Cofactors: Mg(2+), thiamine diphosphate
  Function: Catalyzes the acyloin condensation reaction between C atoms 2 and 3 of pyruvate and glyceraldehyde 3-phosphate to yield 1-deoxy-D-xylulose-5-phosphate (DXP).
  Evidence for the pathway: by sequence model

Pathway: 1-deoxy-D-xylulose 5-phosphate biosynthesis (metabolic intermediate biosynthesis) in Mycobacterium bovis (strain BCG / Tokyo 172 / ATCC 35737 / TMC 1019).
